A compound

## Properties
  Formula: C15H10O5
  Exact mass: 270.0528
  Mol weight: 270.24

## Classification
  Lipids > PK  Polyketides > PK13 Aromatic polyketides > PK1304 Anthracenes and phenanthrenes
  Phytochemical compounds > Polyketides > Anthraquinones > Anthraquinone type
  Dietary phytochemicals [br08012.html] > Other phytochemicals

The compound described above: Aloe-emodin
KEGG compound C10294

## Cross-references
  CAS: 481-72-1
  PubChem: 12480
  ChEBI: 2607
  LIPIDMAPS: LMPK13040002
  KNApSAcK: C00002789
  J-GLOBAL: J5.780K
